Organism: Acinetobacter radioresistens

Sub-pathway: glycine from L-serine
Step 1 of 1: Serine hydroxymethyltransferase, gene glyA, UniProt O85718, EC 2.1.2.1
  (6R)-5,10-methylene-5,6,7,8-tetrahydrofolate + glycine + H2O = (6S)-5,6,7,8-tetrahydrofolate + L-serine [RHEA:15481]
  Cofactors: pyridoxal 5'-phosphate
  Location: Cytoplasm
  Evidence for the pathway: by sequence model

Pathway: glycine biosynthesis (amino-acid biosynthesis) in Acinetobacter radioresistens.
